Pathway figure: A signaling scheme describing the relationship between the laminar flow-mediated ERK5/MEF2/KLF2/eNOS pathway and H2O2 or AGE-mediated ERK5-SUMOylation (License number: 2860201127159, date: Mar 01, 2012)
Paper: Reactive Oxygen Species, SUMOylation, and Endothelial Inflammation. Nhat-Tu Le, et al. Int J Inflam. 2012;2012:678190. PMC3443607, F4
